MNXR187148: ethidium:proton antiport

Reaction: 2 PMF [side 1] + ethidium [side 2] = 2 PMF [side 2] + ethidium [side 1]
Mass and charge balanced. Transport between compartments.
Compounds:
- PMF (MNXM01; mnx:PMF), H, charge 1, SMILES [H+]
- ethidium (MNXM52702; chebi:42478), C21H20N3, charge 1, SMILES CC[N+]1=C2C=C(N)C=CC2=C2C=CC(N)=CC2=C1C1=CC=CC=C1

The same reaction in each source database:
- MetaCyc TRANS-RXN-344 (ethidium:proton antiport): ethidium [inside] + 2 H+ [outside] <=> ethidium [outside] + 2 H+ [inside]
- ModelSEED rxn46903 (ethidium:proton antiport): 2 H+ [outside] + ethidium [inside] = 2 H+ [inside] + ethidium [outside]
